sox1a (ZFIN:ZDB-GENE-040718-186)
GO-CAM causal activity model. Organism: Danio rerio.

Annotated activities:
- sox1a acts causally upstream of or within positive regulation of DNA-templated transcription [direct assay: PMID 16408288]
Other statements:
- sox1a (contributes to DNA-binding transcription factor activity) [direct assay: PMID 16408288]
- sox1a (part of transcription regulator complex) [curator inference: PMID 16408288]